RRBP1 (ribosome binding protein 1 homolog 180kDa (dog))
Signalling relations curated in SPIKE. Organism: Homo sapiens.

Interacts with: SMAD9 (Y2H) [PMID 15231748]; DSTN (IP) [PMID 17353931]; PRKD2 (Y2H) [PMID 15231748]; ATF7IP (Y2H) [PMID 15231748]